# ABC-type oligopeptide transporter
EC 7.4.2.6
Class: Translocases > Catalysing the translocation of amino acids and peptides > Linked to the hydrolysis of a nucleoside triphosphate
Systematic name: ATP phosphohydrolase (ABC-type, oligopeptide-importing)
Also called: oligopeptide permease; OppBCDF; oligopeptide ABC transporter; oligopeptide-transporting ATPase

[Reaction]
- ATP + H2O + oligopeptide-[oligopeptide-binding protein][side 1] = ADP + phosphate + oligopeptide[side 2] + [oligopeptide-binding protein][side 1]

[Substrates]
- ATP; H2O; oligopeptide-[oligopeptide-binding protein][side 1]

[Products]
- ADP; phosphate; oligopeptide[side 2]; [oligopeptide-binding protein][side 1]

[Comment]
- An ATP-binding cassette (ABC) type transporter, characterized by the presence of two similar ATP-binding domains/proteins and two integral membrane domains/proteins. Does not undergo phosphorylation during the transport process. A bacterial enzyme that interacts with an extracytoplasmic substrate binding protein and mediates the import of oligopeptides of varying nature. The binding protein determines the specificity of the system. cf. EC 7.4.2.9, ABC-type dipeptide transporter.

[History]
- EC 7.4.2.6 created 2000 as EC 3.6.3.23, transferred 2018 to EC 7.4.2.6

[References]
- Kuan G et al. Phylogenetic analyses of the ATP-binding constituents of bacterial extracytoplasmic receptor-dependent ABC-type nutrient uptake permeases. Res Microbiol 146:271-8 (1995) PMID:7569321
- Saier MH Jr. Molecular phylogeny as a basis for the classification of transport proteins from bacteria, archaea and eukarya. Adv Microb Physiol 40:81-136 (1998) PMID:9889977
- Griffiths JK and Sansom CE. In: The Transporter Factsbook. San Diego: Academic Press; 1998.
- Pearce SR et al. Membrane topology of the integral membrane components, OppB and OppC, of the oligopeptide permease of Salmonella typhimurium. Mol Microbiol 6:47-57 (1992) PMID:1738314
